Pathway figure: Top left, in red: NK cells recognize tumor targets that lack MHC, as this prevents the inhibitory response mediated by KIR
Paper: NK Cell Adoptive Immunotherapy of Cancer: Evaluating Recognition Strategies and Overcoming Limitations. Carlos E. Sanchez, et al. Transplant Cell Ther. ;27(1):21-35. PMC8043250, F1
Text mining of the figure suggests these Homo sapiens genes: EGFR, CDS2, VAV1, PLCG2, CD226, CRTAM, TIGIT, CD96, MICB, MICA

Caption: Top left, in red: NK cells recognize tumor targets that lack MHC, as this prevents the inhibitory response mediated by KIR. Several tumors down-regulate MHC in response to T cell immune pressure. The same pathway does not become activated in the setting of allogeneic NK cells and is only engaged when NK cell effectors recognize self MHC. Bottom, in blue: NK cell activating receptor ligands are expressed by numerous malignancies [-,,-], and these tumors engage NK-activating receptors, some of which associate with ITAM-containing DAP10 and DAP12 to mediate NK cell activation via proteins such as Vav1 and PLCγ2. Top right, in green: NK cells are the principal effectors of ADCC, mediating tumor lysis in settings when antibodies targeting overexpressed surface targets are used. Various antibodies have been developed to recruit ADCC against tumor cells bearing targets such as Her2, CD20, EGFR, and/or CD52. These antibodies bind to the CD16 receptor, which, in turn, is associated with ITAM-containing proteins such as the TCRζ chain–leading to NK cell activation.
